D-cellopentaono-1,5-lactone (cpd38376) in ModelSEED biochemistry

formula C30H50O26, charge 0; SMILES O=C1O[C@H](CO)[C@@H](O[C@@H]2O[C@H](CO)[C@@H](O[C@@H]3O[C@H](CO)[C@@H](O[C@@H]4O[C@H](CO)[C@@H](O[C@@H]5O[C@H](CO)[C@@H](O)[C@H](O)[C@H]5O)[C@H](O)[C@H]4O)[C@H](O)[C@H]3O)[C@H](O)[C@H]2O)[C@H](O)[C@H]1O; InChIKey WZLSAIPXWOSENT-GGMNNXMPSA-N

Synonyms: beta-D-glucopyranosyl-(1->4)-beta-D-glucopyranosyl-(1->4)-beta-D-glucopyranosyl-(1->4)-beta-D-glucopyranosyl-(1->4)-D-glucono-1,5-lactone

ChEBI 143173

Formed in:
- O2 + D-cellopentaose => H2O2 + D-cellopentaono-1,5-lactone (rxn54704)
Consumed in:
- H2O + D-cellopentaono-1,5-lactone <=> H+ + D-cellopentaonate (rxn54713)